Organism: Escherichia coli K-12 MG1655
EC: 3.1.26.5
General function: tRNA processing
Specific function: RNaseP catalyzes the removal of the 5'-leader sequence from pre-tRNA to produce the mature 5'-terminus. It can also cleave other RNA substrates such as 4.5S RNA. The protein component plays an auxiliary but essential role in vivo by binding to the 5'-leader sequence and broadening the substrate specificity of the ribozyme.

Gene Ontology:
Function: ribonuclease P activity; RNA phosphodiester bond hydrolysis; RNA phosphodiester bond hydrolysis, endonucleolytic; RNA processing; tRNA 5'-leader removal; tRNA binding; tRNA processing

Protein: Ribonuclease P protein component (rnpA, b3704, UniProt P0A7Y8)